MNXR172049: flavonoid 3',5'-methyltransferase

Reaction: S-adenosyl-L-homocysteine (MNXM1102167) + peonidin 3-O-beta-D-glucoside (MNXM1366647) = (S)-S-adenosyl-L-methionine (MNXM1363766) + cyanidin 3-O-beta-D-glucoside (MNXM1371015)
Mass and charge balanced.
EC numbers: 2.1.1.267 (flavonoid 3',5'-methyltransferase)

The same reaction in each source database:
- SABIO-RK 14144: S-Adenosyl-L-methionine + Cyanidin 3-O-glucoside = S-Adenosyl-L-homocysteine + Peonidin 3-O-glucoside
